Organism: ferret
Source: PhosphoSitePlus kinase-substrate dataset
Notation: residue and position, then seven residues on each side, with modifiable residues in lower case

Substrates (1):
- SVIL: S132 DSEADSEsPSRYTKS (in vivo and in vitro, human kinase)

Kinase: MAPK3
